Viral DNA
Signalling relations curated in SPIKE. Organism: Homo sapiens.
Triger of membrane receptors and cytosolic receptors that are part of the innate immune response

Downstream: Viral DNA activates (+) MAVS by physical interaction [Chau 2008, PMID 18353649]
Downstream: Viral DNA activates (+) RIGI by physical interaction [Chau 2008, PMID 18353649]
Downstream: Viral DNA activates (+) ZBP1 by physical interaction [Chau 2008, PMID 18353649]